Pathway figure: Overlapping molecular mechanisms involved in the onset and progression of DM and AD that can be modulated by the specific action of phenolic compounds
Paper: The Action of Polyphenols in Diabetes Mellitus and Alzheimer's Disease:  A Common Agent for Overlapping Pathologies. Ana C. Silveira, et al. Curr Neuropharmacol. 2019 Jul;17(7):590-613. PMC6712293, Fig. (1)

Caption: Schematic representation of overlapping molecular mechanisms involved in the onset and progression of DM and AD that can be modulated by the specific action of phenolic compounds. Decreasing levels of insulin (and/or insulin action), a characteristic of DM, contribute to the decrease in IGF that causes a decrease in acetyl-CoA levels which, consequently, causes a decrease in ACh levels, leading to cognitive decline. In addition, the high levels of ROS (increased due to the dysregulation of glucose metabolism caused by decreased insulin levels and/or insulin action) activate the caspase-dependent pathway that results in cellular apoptosis and, consequently, destroys nerve cells. ROS also oxidize thioredoxin, which increases the expression of the BACE1 and PS1, genes responsible for β-amyloid peptide production. Convergently, the production of this peptide is also enhanced by the release of inflammatory cytokines, such as IL-1, IL-6 and TNF-α, promoted by ROS. Increased β-amyloid peptide production is characteristic of AD and inhibits autophosphorylation of insulin receptors, contributing to increased insulin resistance (characteristic of DM), and therefore, to hyperglycaemia. Phenolic compounds can act in some of the mechanisms previously described, having a positive effect in DM and AD. For instance, EGCG is able to increase insulin secretion, and thus, ameliorate hyperglycaemia. Catechins (namely EC, ECG, EGC and EGCG), theaflavins and quercetin can delay or inhibit the hydrolysis of ACh, preventing the decrease of ACh levels. Several phenolic compounds, such as genistein, resveratrol, EC, EGC, EGCG, gallic acid, luteolin, curcumin and quercetin can act as antioxidants, reducing ROS levels, and therefore reducing the activation of mechanisms of pathogenesis progression. Furthermore, genistein, resveratrol, EGCG and gallic acid are capable of modulating caspase 3, while luteolin can down-regulate PS1 expression, and resveratrol, curcumin and luteolin can decrease inflammatory cytokines release, and so, these compounds can have an inhibiting effect on apoptosis and/or β-amyloid peptide formation besides through ROS modulation. Upwards arrows and downwards arrows (grey) represent increase and decrease, respectively. Arrow-headed lines and bar-headed lines (black) represent activation and inhibition, respectively. The ball-headed lines (grey) represent the effect of the phenolic compounds. Acetyl-CoA - Acetyl-coenzyme A; ACh - Acetylcholine; Apaf-9 - Apoptotic protease activating factor 1; BACE1 - β-secretase 1; EC - Epicatechin; ECG - Epicatechin gallate; EGC - Epigallocatechin; EGCG - Epigallocatechin-3-gallate; IGF - Insulin-like growth factor; IL-1 - Interleukin 1; IL-6 - Interleukin 6; JNK - c-Jun N-terminal kinases; NF-kB - Nuclear factor kappa-light-chain-enhancer of activated B cells; PS1 - Presenilin 1; ROS - Reactive oxygen species; TNF-α - Tumour Necrosis Factor alpha; Trx – Thioredoxin.
